Senegin II
KEGG compound C08978

[Properties]
Formula: C70H104O32
Exact mass: 1456.6511
Mol weight: 1457.55

[Classification]
Phytochemical compounds > Terpenoids > Triterpenoids (C30) > Dammarenes

[Cross-references]
CAS: 34366-31-9
PubChem: 11170
KNApSAcK: C00003551
NIKKAJI: J705.387H
